# glycoprotein 3-alpha-L-fucosyltransferase
EC 2.4.1.214
Class: Transferases > Glycosyltransferases > Hexosyltransferases
Systematic name: GDP-beta-L-fucose:N4-{beta-D-GlcNAc-(1->2)-alpha-D-Man-(1->3)-[beta-D-GlcNAc-(1->2)-alpha-D-Man-(1->6)]-beta-D-Man-(1->4)-beta-D-GlcNAc-(1->4)-beta-D-GlcNAc}-L-asparaginyl-[protein] 3-alpha-L-fucosyltransferase (configuration-retaining)
Also called: GDP-L-Fuc:N-acetyl-beta-D-glucosaminide alpha1,3-fucosyltransferase; GDP-L-Fuc:Asn-linked GlcNAc alpha1,3-fucosyltransferase; GDP-fucose:beta-N-acetylglucosamine (Fuc to (Fucalpha1->6GlcNAc)-Asn-peptide) alpha1->3-fucosyltransferase; GDP-L-fucose:glycoprotein (L-fucose to asparagine-linked N-acetylglucosamine of 4-N-{N-acetyl-beta-D-glucosaminyl-(1->2)-alpha-D-mannosyl-(1->3)-[N-acetyl-beta-D-glucosaminyl-(1->2)-alpha-D-mannosyl-(1->6)]-beta-D-mannosyl-(1->4)-N-acetyl-beta-D-glucosaminyl-(1->4)-N-acetyl-beta-D-glucosaminyl}asparagine) 3-alpha-L-fucosyl-transferase; GDP-L-fucose:glycoprotein (L-fucose to asparagine-linked N-acetylglucosamine of N4-{N-acetyl-beta-D-glucosaminyl-(1->2)-alpha-D-mannosyl-(1->3)-[N-acetyl-beta-D-glucosaminyl-(1->2)-alpha-D-mannosyl-(1->6)]-beta-D-mannosyl-(1->4)-N-acetyl-beta-D-glucosaminyl-(1->4)-N-acetyl-beta-D-glucosaminyl}asparagine) 3-alpha-L-fucosyl-transferase; GDP-beta-L-fucose:glycoprotein (L-fucose to asparagine-linked N-acetylglucosamine of N4-{N-acetyl-beta-D-glucosaminyl-(1->2)-alpha-D-mannosyl-(1->3)-[N-acetyl-beta-D-glucosaminyl-(1->2)-alpha-D-mannosyl-(1->6)]-beta-D-mannosyl-(1->4)-N-acetyl-beta-D-glucosaminyl-(1->4)-N-acetyl-beta-D-glucosaminyl}asparagine) 3-alpha-L-fucosyl-transferase

Reaction
  GDP-beta-L-fucose + N4-{beta-D-GlcNAc-(1->2)-alpha-D-Man-(1->3)-[beta-D-GlcNAc-(1->2)-alpha-D-Man-(1->6)]-beta-D-Man-(1->4)-beta-D-GlcNAc-(1->4)-beta-D-GlcNAc}-L-asparaginyl-[protein] = GDP + N4-{beta-D-GlcNAc-(1->2)-alpha-D-Man-(1->3)-[beta-D-GlcNAc-(1->2)-alpha-D-Man-(1->6)]-beta-D-Man-(1->4)-beta-D-GlcNAc-(1->4)-[alpha-L-Fuc-(1->3)]-beta-D-GlcNAc}-L-asparaginyl-[protein]

Reactions in KEGG
  GDP-L-fucose + G10770 <=> GDP + G05477 (R11318)
  GDP-L-fucose + G00015 <=> GDP + G00178 (R06015)
  GDP-L-fucose + G00179 <=> GDP + G13056 (R09318)

Substrates
  GDP-beta-L-fucose; N4-{beta-D-GlcNAc-(1->2)-alpha-D-Man-(1->3)-[beta-D-GlcNAc-(1->2)-alpha-D-Man-(1->6)]-beta-D-Man-(1->4)-beta-D-GlcNAc-(1->4)-beta-D-GlcNAc}-L-asparaginyl-[protein]

Products
  GDP; N4-{beta-D-GlcNAc-(1->2)-alpha-D-Man-(1->3)-[beta-D-GlcNAc-(1->2)-alpha-D-Man-(1->6)]-beta-D-Man-(1->4)-beta-D-GlcNAc-(1->4)-[alpha-L-Fuc-(1->3)]-beta-D-GlcNAc}-L-asparaginyl-[protein]

Pathways
  Various types of N-glycan biosynthesis (map00513)
  Metabolic pathways (map01100)

Comment
  Requires Mn2+. The enzyme transfers to N-linked oligosaccharide structures (N-glycans), generally with a specificity for N-glycans with one unsubstituted non-reducing terminal GlcNAc residue. This enzyme catalyses a reaction similar to that of EC 2.4.1.68, glycoprotein 6-alpha-L-fucosyltransferase, but transferring the L-fucosyl group from GDP-beta-L-fucose to form an alpha1,3-linkage rather than an alpha1,6-linkage. The {iupac/misc/glycp#3.5::N-glycan} products of this enzyme are present in plants, insects and some other invertebrates (e.g., Schistosoma, Haemonchus, Lymnaea).

Orthologs
  glycoprotein 3-alpha-L-fucosyltransferase (K00753): Arabidopsis FUT12, FUT11

History
  EC 2.4.1.214 created 2001

References
  Wilson IB et al. Cloning and expression of cDNAs encoding alpha1,3-fucosyltransferase homologues from Arabidopsis thaliana. Biochim Biophys Acta 1527:88-96 (2001) PMID:11420147
  Fabini G et al. Identification of core alpha 1,3-fucosylated glycans and cloning of the requisite fucosyltransferase cDNA from Drosophila melanogaster. Potential basis of the neural anti-horseadish peroxidase epitope. J Biol Chem 276:28058-67 (2001) PMID:11382750
  Leiter H et al. Purification, cDNA cloning, and expression of GDP-L-Fuc:Asn-linked GlcNAc alpha1,3-fucosyltransferase from mung beans. J Biol Chem 274:21830-9 (1999) PMID:10419500
  van Tetering A et al. Characterization of a core alpha1-->3-fucosyltransferase from the snail Lymnaea stagnalis that is involved in the synthesis of complex-type N-glycans. FEBS Lett 461:311-4 (1999) PMID:10567717
  Staudacher E et al. GDP-fucose: beta-N-acetylglucosamine (Fuc to (Fuc alpha 1----6GlcNAc)-Asn-peptide)alpha 1----3-fucosyltransferase activity in honeybee (Apis mellifica) venom glands. The difucosylation of asparagine-bound N-acetylglucosamine. Eur J Biochem 199:745-51 (1991) PMID:1868856
